Organism: Homo sapiens
Source: UniProt tissue, tissue

Members (2):
BYSL, TRO

Category: Cytoplasm of the syncytiotrophoblast